Complex: AMPK complex, alpha2-beta1-gamma1 variant
Organism: Homo sapiens
Complex Portal accession: CPX-5787
Also called: AMPK complex; AMP-activated protein kinase complex
Assembly: Heterotrimer

Energy sensor serine/threonine kinase that plays a key role in regulating cellular energy metabolism. Energy stress manifests as a drop in the ratio of adenosine triphosphate (ATP) to AMP/ADP, which activates AMPK's kinase activity, allowing it to upregulate ATP-generating catabolic pathways and to reduce energy-consuming catabolic pathways and cellular programs: inhibits protein, carbohydrate and lipid biosynthesis, as well as cell growth and proliferation. AMPK acts via direct phosphorylation of metabolic enzymes, and by longer-term effects via phosphorylation of transcription regulators. It has, preferentially, a nuclear localisation.

Properties: Heterotrimer consisting of a catalytic alpha-subunit (PRKAA1 or PRKAA2), a scaffolding beta-subunit (PRKAB1 or PRKAB2) and a regulatory gamma-subunit (PRKAG1, PRKAG2 or PRKAG3) subunits. The beta scaffolding subunit mediates AMPK assembly by bridging alpha and gamma subunits. Alterations in AMP/ATP ratio are sensed by the gamma subunit through four cystathionine beta-synthase (CBS) motifs forming three AMP binding sites, two of which are exchangeable with ATP. The alpha catalytic subunit contains an N-terminal Ser/Thr kinase domain (KD), a putative autoinhibitory domain (AID) and a C-terminal region required for beta subunit binding. AMPK is activated (approximately 1000-fold) via phosphorylation of a conserved threonine in the activation loop of the KD by upstream protein kinases. Binding of AMP to the non-catalytic gamma subunit results in allosteric activation, inducing phosphorylation on Thr-172 of the alpha subunit.

Gene Ontology: AMP-activated protein kinase activity (GO:0004679); cellular response to nutrient levels (GO:0031669); ATP binding (GO:0005524); nucleotide-activated protein kinase complex (GO:0031588); AMP binding (GO:0016208); [hydroxymethylglutaryl-CoA reductase (NADPH)] kinase activity (GO:0047322); nucleus (GO:0005634)

Components:
- PRKAG1 (5'-AMP-activated protein kinase subunit gamma-1, UniProt P54619), 1 copy
- PRKAA2 (5'-AMP-activated protein kinase catalytic subunit alpha-2, UniProt P54646), 1 copy
- PRKAB1 (5'-AMP-activated protein kinase subunit beta-1, UniProt Q9Y478), 1 copy

EC: 2.7.11.1, 2.7.11.27, 2.7.11.31
Rhea reactions: RHEA:17989, RHEA:46608, RHEA:20333, RHEA:23172
Reactome: R-HSA-6805467, R-HSA-380961
PDB structures: 7myj, 8bik, 6b1u, 4cfe, 4cff, 4zhx, 5iso
ChEMBL targets: CHEMBL3038455
hu.MAP: huMAP3_01652.1
Evidence: physical interaction evidence used in manual assertion (ECO:0000353); wwpdb:5iso
References: PMID 30423971